7,9,12-Decaketide intermediate 4 (cpd19598) in ModelSEED biochemistry

formula C21H22O10RS, charge -1; SMILES *SC(=O)CC(=O)CC(=O)CC1(O)CC(=O)[CH-]C(=O)C1C(=O)CC(=O)CC(=O)CC(=O)CC

KEGG C18333

Formed in:
- 3,5,7,9,11,13,15,17,19-Nonaoxo-henicosanoyl-[acp] <=> H+ + 7,9,12-Decaketide intermediate 4 (rxn16121)
Consumed in:
- NADPH + 2 H+ + 7,9,12-Decaketide intermediate 4 <=> NADP + 7,9,12-Decaketide intermediate 5 (rxn16124, EC 1.1.1.-)